# yknT

Organism: Bacillus subtilis 168
Source: DBTBS 4.1

Genes
Genes Synonyms Direction Genome position Function COG ID
yknT cse15 - 1494403..1495368 COG1196D

Operon evidence: upstream and downstream genes are in the opposite direction
Reference: Henriques AO, et al. (1997)

Promoters

Binding factor Regulation Location Absolute position Binding seq.(cis-element) Experimental evidence
SigE Promoter -42:+6 1495383..1495430 AGAGGAATAGCTGTTCAGTATTTGCATATTGTAGTGTTAACATCATGA Henriques AO, et al. (1997): PE HM OV DB RG

Terminator

Terminator sequence Absolute position Position from stop codon Free energy [kcal/mol] Downstream of
AAAAACTGCTTGAGCGATGCCAAGCAGTTTTTCTTTATATTT
     >>>>>>>>>>   <<<<<<<<<
1494376..1494397
6..27
-13.0
yknT
